A drug

Properties:
Formula: C25H23ClF3N5O3
Exact mass: 534.1504
Mol weight: 533.93

Efficacy:
Antiangioedema, Bradykinin receptor antagonist

Targets:
BDKRB2

Pathways of the targets:
Complement and coagulation cascades (hsa04610)

The drug described above: Deucrictibant (USAN/INN)
KEGG drug D12618

Classification:
Target-based classification of drugs > G Protein-coupled receptors > Rhodopsin family > Bradykinin > BDKRB2

Comment:
Treatment of hereditary angioedema

Cross-references:
CAS: 2340111-58-0
PubChem: 497621031
